MNXR200644: Kdo2-lipid IVA acyltransferase

Reaction: alpha-Kdo-(2->4)-alpha-Kdo-(2->6)-lipid IVA (H. pylori) + a stearoyl-[acp] = alpha-Kdo-(2->4)-alpha-Kdo-(2->6)-(octadecanoyl)-lipid IVA (H. pylori) + a soluble [acyl-carrier protein]
Mass and charge balanced.
EC numbers: 2.3.1.241 (Kdo2-lipid IVA acyltransferase)

The same reaction in each source database:
- MetaCyc RXN2DNV-6: a stearoyl-[acp] + alpha-Kdo-(2->4)-alpha-Kdo-(2->6)-lipid IVA (H. pylori) => alpha-Kdo-(2->4)-alpha-Kdo-(2->6)-(octadecanoyl)-lipid IVA (H. pylori) + a soluble [acyl-carrier protein]
